Chorismate biosynthesis in Bacillus pumilus (strain SAFR-032)

Class: Metabolic intermediate biosynthesis

Sub-pathway: chorismate from D-erythrose 4-phosphate and phosphoenolpyruvate
Step 2 of 7: 3-dehydroquinate synthase, gene aroB (BPUM_2001), UniProt A8FEK4, EC 4.2.3.4
  7-phospho-2-dehydro-3-deoxy-D-arabino-heptonate = 3-dehydroquinate + phosphate [RHEA:21968]
  Cofactors: Co(2+), Zn(2+), NAD(+)
  Location: Cytoplasm
  Evidence for the pathway: by sequence model
Step 3 of 7: 3-dehydroquinate dehydratase, gene aroQ (BPUM_2179), UniProt A8FF31, EC 4.2.1.10
  3-dehydroquinate = 3-dehydroshikimate + H2O [RHEA:21096]
  Evidence for the pathway: by sequence model
Step 5 of 7: Shikimate kinase, gene aroK (BPUM_0290), UniProt A8F9S1, EC 2.7.1.71
  shikimate + ATP = 3-phosphoshikimate + ADP + H(+) [RHEA:13121]
  Cofactors: Mg(2+)
  Location: Cytoplasm
  Evidence for the pathway: by sequence model
Step 6 of 7: 3-phosphoshikimate 1-carboxyvinyltransferase, gene aroA (BPUM_1991), UniProt A8FEJ4, EC 2.5.1.19
  3-phosphoshikimate + phosphoenolpyruvate => 5-O-(1-carboxyvinyl)-3-phosphoshikimate + phosphate [RHEA:21256]
  Location: Cytoplasm
  Function: Catalyzes the transfer of the enolpyruvyl moiety of phosphoenolpyruvate (PEP) to the 5-hydroxyl of shikimate-3-phosphate (S3P) to produce enolpyruvyl shikimate-3-phosphate and inorganic phosphate.
  Evidence for the pathway: by sequence model
Step 7 of 7: Chorismate synthase, gene aroC (BPUM_2002), UniProt A8FEK5, EC 4.2.3.5
  5-O-(1-carboxyvinyl)-3-phosphoshikimate = chorismate + phosphate [RHEA:21020]
  Cofactors: FMNH2
  Function: Catalyzes the anti-1,4-elimination of the C-3 phosphate and the C-6 proR hydrogen from 5-enolpyruvylshikimate-3-phosphate (EPSP) to yield chorismate, which is the branch point compound that serves as the starting substrate for the three terminal pathways of aromatic amino acid biosynthesis. This reaction introduces a second double bond into the aromatic ring system.
  Evidence for the pathway: by sequence model
